RNLS: innate immunity interactions
Curated in InnateDB. Organism: Homo sapiens.

SP1 interacts with RNLS (physical association; RNLS dna). chromatin immunoprecipitation assay, epithelial cell, embryonic kidney cell line, PMID 25295465
STAT3 interacts with RNLS (physical association; RNLS dna). chromatin immunoprecipitation assay, epithelial cell, embryonic kidney cell line, PMID 25295465
ZNF148 interacts with RNLS (physical association; RNLS dna). chromatin immunoprecipitation assay, epithelial cell, embryonic kidney cell line, PMID 25295465